Reaction: butanal (MNXM1017) + FMN (MNXM1364148) + 2 H(+) (MNXM1) + sulfite (MNXM726339) + H2O (WATER) = FMNH2 (MNXM1107623) + butane-1-sulfonate (MNXM730561) + O2 (MNXM735438)
Mass and charge balanced.
Compounds:
- butanal (MNXM1017; chebi:15743), C4H8O, charge 0, SMILES CCCC=O
- FMN (MNXM1364148; chebi:58210), C17H18N4O9P, charge -3, SMILES CC1=C(C)C=C2C(=C1)N=C1C(=O)[N-]C(=O)N=C1N2C[C@H](O)[C@H](O)[C@H](O)COP(=O)([O-])[O-]
- H(+) (MNXM1; mnx:PROTON), H, charge 1, SMILES [H+]
- sulfite (MNXM726339; chebi:17359), O3S, charge -2, SMILES O=S([O-])[O-]
- H2O (WATER; mnx:WATER), H2O, charge 0, SMILES [H]O[H]
- FMNH2 (MNXM1107623; chebi:57618), C17H21N4O9P, charge -2, SMILES CC1=C(C)C=C2C(=C1)NC1=C(NC(=O)NC1=O)N2C[C@H](O)[C@H](O)[C@H](O)COP(=O)([O-])[O-]
- butane-1-sulfonate (MNXM730561; chebi:61911), C4H9O3S, charge -1, SMILES CCCCS(=O)(=O)[O-]
- O2 (MNXM735438; chebi:15379), O2, charge 0, SMILES O=O

The same reaction in each source database:
- MetaCyc: 1-butanesulfonate + dioxygen + FMNH2 => 1-butanal + sulfite + H2O + FMN + 2 H+
- Rhea: butane-1-sulfonate + FMNH2 + O2 = butanal + FMN + sulfite + H2O + 2 H(+)

Names: alkanesulfonate monooxygenase
EC numbers: 1.14.14.5 (alkanesulfonate monooxygenase)
Source identifiers: MetaCyc RXN0-6973, Rhea 29735
MetaNetX MNXR198758
